Far2 (MGI:MGI:2687035)
GO-CAM causal activity model. Organism: Mus musculus.

Annotated activities:
- Far2 has alcohol-forming very long-chain fatty acyl-CoA reductase (NADP+) activity [PMID 15220348]
- Far2 acts causally upstream of or within wax biosynthetic process [PMID 15220348]
Other statements:
- Far2 (located in peroxisome) [PMID 15220348]